EC 2.7.9.1, pyruvate, phosphate dikinase (SABIO-RK enzyme)
Other names: ATP:pyruvate, phosphate phosphotransferase; pyruvate, orthophosphate dikinase; pyruvate-phosphate dikinase (phosphorylating); pyruvate, phosphate dikinase; pyruvate-inorganic phosphate dikinase; pyruvate-phosphate dikinase; pyruvate-phosphate ligase; pyruvic-phosphate dikinase; pyruvic-phosphate ligase; pyruvate, Pi dikinase; PPDK
Class: Transferases > Transferring phosphorous-containing groups > Phosphotransferases with paired acceptors

Reactions measured:
- Pyruvate + ATP + Phosphate <-> Phosphoenolpyruvate + Diphosphate + AMP
- Diphosphate + AMP + (Z)-3-Fluoro-phosphoenolpyruvate <-> ATP + Phosphate + 3-Fluoropyruvate